# VRK1
Organism: Homo sapiens

Complexes listed under this subunit:
- PHF2 x2, VRK1 x2 [PDB; PDB:7m10, PDB:8f8y]
- NBS1-VRK1 complex: NBN, VRK1 [CORUM; PMID 26869104]
- SOX2-VRK1 complex: SOX2, VRK1 [CORUM; PMID 27334688]
- NBS1–RNF8-VRK1 complex: NBN, RNF8, VRK1 [CORUM; PMID 26869104]
- HT_DM_Cluster386: VRK2, VRK3, DDX54, VRK1 [Compleat; PMID 22036573]
- VRK1 x4 [PDB; PDB:5ukf, PDB:5uvf, PDB:6bru, PDB:6vzh, PDB:3op5, PDB:8v42, PDB:6cqh, PDB:6ac9]